PDE1B
Organism: Homo sapiens
Protein name: Dual specificity calcium/calmodulin-dependent 3',5'-cyclic nucleotide phosphodiesterase 1B

Ligands in cell-cell communication lists:
- CALM1 (Calmodulin-1): listed by CellTalkDB, Guide to Pharmacology (via LIANA), LIANA consensus, LRdb, NicheNet v1, NicheNet v2, OmniPath ligrecextra, iTALK; stimulation; PMID 32196115, 3021730
- CALM3 (Calmodulin-3): listed by CellTalkDB, Guide to Pharmacology (via LIANA), LIANA consensus, LRdb, NicheNet v1, NicheNet v2, OmniPath ligrecextra, iTALK; stimulation; PMID 32196115, 3021730
- CALM2 (Calmodulin-2): listed by CellTalkDB, Guide to Pharmacology (via LIANA), LRdb, NicheNet v1, NicheNet v2, OmniPath ligrecextra, iTALK; stimulation; PMID 32196115, 3021730